Argininosuccinate synthase (gene ASS1, UniProt P00966, HMDBP00656, locus 9q34.1); also called Citrulline--aspartate ligase

Organism: Homo sapiens
Type: enzyme
EC: 6.3.4.5
General function: Involved in argininosuccinate synthase activity
Domains: Arginosuc_synth (PF00764)

Reactions:
Adenosine triphosphate + Citrulline + L-Aspartic acid = Adenosine monophosphate + Pyrophosphate + Argininosuccinic acid (experimental data; R01954)

Pathways:
Alanine, aspartate and glutamate metabolism (map00250); Arginine and proline metabolism (map00330); Arginine and proline metabolism (map00330); Arginine: Glycine Amidinotransferase Deficiency (AGAT Deficiency) (SMP00362); Argininemia (SMP00357); Argininosuccinic Aciduria (SMP00003); Aspartate Metabolism (SMP00067); Canavan Disease (SMP00175); Carbamoyl Phosphate Synthetase Deficiency (SMP00002); Citrullinemia Type I (SMP00001); Creatine deficiency, guanidinoacetate methyltransferase deficiency (SMP00504); Guanidinoacetate Methyltransferase Deficiency (GAMT Deficiency) (SMP00188); Hyperornithinemia with gyrate atrophy (HOGA) (SMP00505); Hyperornithinemia-hyperammonemia-homocitrullinuria [HHH-syndrome] (SMP00506); Hyperprolinemia Type I (SMP00361); Hyperprolinemia Type II (SMP00360); Hypoacetylaspartia (SMP00192); L-arginine biosynthesis; L-arginine:glycine amidinotransferase deficiency (SMP00507); Ornithine Aminotransferase Deficiency (OAT Deficiency) (SMP00363); Ornithine Transcarbamylase Deficiency (OTC Deficiency) (SMP00205); Prolidase Deficiency (PD) (SMP00207); Prolinemia Type II (SMP00208); Urea Cycle (SMP00059); urea cycle

Associated metabolites:
L-Aspartic acid (PMID 17139284, 17016423, 17869551, 2791302, 15588718); Argininosuccinic acid; Citrulline (PMID 10353334, 10407171, 10944418, 11067741, 11072090); Adenosine monophosphate; Pyrophosphate; Adenosine triphosphate; Phosphate; L-Arginine; Canavaninosuccinate; Carbamoyl

Gene Ontology:
Biological process: response to zinc ion; liver development; response to drug; response to nutrient; aging; cellular response to glucagon stimulus; cellular response to lipopolysaccharide; kidney development; midgut development; response to estradiol stimulus; cellular response to dexamethasone stimulus; urea cycle; cellular response to interferon-gamma; acute-phase response; arginine biosynthetic process; argininosuccinate metabolic process; cellular response to amine stimulus; cellular response to amino acid stimulus; cellular response to ammonium ion; cellular response to cAMP; cellular response to oleic acid; cellular response to tumor necrosis factor; diaphragm development; response to growth hormone stimulus; response to mycotoxin
Cellular component: cytosol; endoplasmic reticulum; nucleus; lysosome; mitochondrial outer membrane; perikaryon; cell body fiber
Function: binding; catalytic activity; nucleoside binding; purine nucleoside binding; adenyl nucleotide binding; adenyl ribonucleotide binding; atp binding; ligase activity; ligase activity, forming carbon-nitrogen bonds; argininosuccinate synthase activity
Molecular function: ATP binding; argininosuccinate synthase activity; toxin binding
Process: metabolic process; cellular metabolic process; cellular amino acid and derivative metabolic process; cellular amino acid metabolic process; glutamine family amino acid metabolic process; arginine metabolic process; arginine biosynthetic process

References:
PMID 14702039, PMID 15489334, PMID 19608861, PMID 18187866, PMID 6194510, PMID 6321498, PMID 11941481, PMID 3027451, PMID 2788888, PMID 9150948, PMID 17496144, PMID 19006241, PMID 2358466, PMID 1943692, PMID 7977368, PMID 8792870, PMID 11708871, PMID 12815590, PMID 14680976, PMID 16475226